Pathway: D-glucarate degradation
Organism: Streptomyces coelicolor (strain ATCC BAA-471 / A3(2) / M145)

Class: Carbohydrate acid metabolism

Sub-pathway: 2,5-dioxopentanoate from D-glucarate
Step 1 of 2: Probable glucarate dehydratase, gene gudD (SCO2542), UniProt Q9RDE9, EC 4.2.1.40
  D-glucarate = 5-dehydro-4-deoxy-D-glucarate + H2O [RHEA:14573]
  L-idarate = D-glucarate [RHEA:35619]
  Cofactors: Mg(2+)
  Evidence for the pathway: by similarity
Step 2 of 2: Probable 5-dehydro-4-deoxyglucarate dehydratase 1, gene SCO1895, UniProt Q9X9X7, EC 4.2.1.41
  5-dehydro-4-deoxy-D-glucarate + H(+) = 2,5-dioxopentanoate + CO2 + H2O [RHEA:24608]
Step 2 of 2: Probable 5-dehydro-4-deoxyglucarate dehydratase 2, gene SCO2543, UniProt Q9RDE8, EC 4.2.1.41
  5-dehydro-4-deoxy-D-glucarate + H(+) = 2,5-dioxopentanoate + CO2 + H2O [RHEA:24608]
